Organism: Homo sapiens (Human)

Member: RING-type E3 ubiquitin-protein ligase PPIL2, gene PPIL2, UniProt Q13356, EC 2.3.2.27
  S-ubiquitinyl-[E2 ubiquitin-conjugating enzyme]-L-cysteine + [acceptor protein]-L-lysine = [E2 ubiquitin-conjugating enzyme]-L-cysteine + N(6)-ubiquitinyl-[acceptor protein]-L-lysine. PMID:11435423
  Location: Nucleus
  Function: Has a ubiquitin-protein ligase activity acting as an E3 ubiquitin protein ligase or as an ubiquitin-ubiquitin ligase promoting elongation of ubiquitin chains on substrates. By mediating 'Lys-48'-linked polyubiquitination of proteins could target them for proteasomal degradation (PubMed:11435423). May also function as a chaperone, playing a role in transport to the cell membrane of BSG/Basigin for instance (PubMed:15946952). Probable inactive PPIase with no peptidyl-prolyl cis-trans isomerase activity (PubMed:20676357). As a component of the minor spliceosome, involved in the splicing of U12-type introns in pre-mRNAs (Probable).
  Evidence for the pathway: experimental (PMID:11435423)
Member: E3 ubiquitin-protein ligase PPP1R11, gene PPP1R11, UniProt O60927, EC 2.3.2.27
  S-ubiquitinyl-[E2 ubiquitin-conjugating enzyme]-L-cysteine + [acceptor protein]-L-lysine = [E2 ubiquitin-conjugating enzyme]-L-cysteine + N(6)-ubiquitinyl-[acceptor protein]-L-lysine.
Member: Melanoma antigen preferentially expressed in tumors, gene PRAME, UniProt P78395
  Location: Nucleus. Chromosome. Cytoplasm. Golgi apparatus. Cell membrane
  Function: Substrate-recognition component of a Cul2-RING (CRL2) E3 ubiquitin-protein ligase complex, which mediates ubiquitination of target proteins, leading to their degradation (PubMed:21822215, PubMed:26138980). The CRL2(PRAME) complex mediates ubiquitination and degradation of truncated MSRB1/SEPX1 selenoproteins produced by failed UGA/Sec decoding (PubMed:26138980). In the nucleus, the CRL2(PRAME) complex is recruited to epigenetically and transcriptionally active promoter regions bound by nuclear transcription factor Y (NFY) and probably plays a role in chromstin regulation (PubMed:21822215). Functions as a transcriptional repressor, inhibiting the signaling of retinoic acid through the retinoic acid receptors RARA, RARB and RARG: prevents retinoic acid-induced cell proliferation arrest, differentiation and apoptosis (PubMed:16179254).
  Evidence for the pathway: experimental (PMID:21822215, PMID:26138980)
Member: PRAME family member 6, gene PRAMEF6, UniProt Q5VXH4
  Function: Substrate-recognition component of a Cul2-RING (CRL2) E3 ubiquitin-protein ligase complex, which mediates ubiquitination of target proteins, leading to their degradation (PubMed:26138980). The CRL2(PRAMEF6) complex mediates ubiquitination and degradation of truncated MSRB1/SEPX1 selenoproteins produced by failed UGA/Sec decoding (PubMed:26138980).
  Evidence for the pathway: experimental (PMID:26138980)
Member: PRAME family member 9, gene PRAMEF9, UniProt P0DUQ2
  Function: Substrate-recognition component of a Cul2-RING (CRL2) E3 ubiquitin-protein ligase complex, which mediates ubiquitination of target proteins, leading to their degradation (PubMed:26138980). The CRL2(PRAMEF9) complex mediates ubiquitination and degradation of truncated MSRB1/SEPX1 selenoproteins produced by failed UGA/Sec decoding (PubMed:26138980).
  Evidence for the pathway: experimental (PMID:26138980)
Member: E3 ubiquitin-protein ligase parkin, gene PRKN, UniProt O60260, EC 2.3.2.31
  [E2 ubiquitin-conjugating enzyme]-S-ubiquitinyl-L-cysteine + [acceptor protein]-L-lysine = [E2 ubiquitin-conjugating enzyme]-L-cysteine + [acceptor protein]-N(6)-ubiquitinyl-L-lysine. PMID:23770887
  Regulation: In the autoinhibited state the side chain of Phe-463 inserts into a hydrophobic groove in RING-0, occluding the ubiquitin acceptor site Cys-431, whereas the REP repressor element binds RING-1 and blocks its E2-binding site (PubMed:23727886, PubMed:23770887). Activation of PRKN requires 2 steps: (1) phosphorylation at Ser-65 by PINK1 and (2) binding to phosphorylated ubiquitin, leading to unlock repression of the catalytic Cys-431 by the RING-0 region via an allosteric mechanism and converting PRKN to its fully-active form (PubMed:24660806, PubMed:24784582, PubMed:25474007, PubMed:25527291). According to another report, phosphorylation at Ser-65 by PINK1 is not essential for activation and only binding to phosphorylated ubiquitin is essential to unlock repression (PubMed:24751536). In addition, ISG15 conjugation positively regulates its ubiquitin E3 ligase activity by suppressing the intramolecular interaction that maintains its autoinhibited conformation (PubMed:27534820).
  Location: Cytoplasm, cytosol. Nucleus. Endoplasmic reticulum. Mitochondrion. Mitochondrion outer membrane. Cell projection, neuron projection. Postsynaptic density. Presynapse
Member: Pre-mRNA-processing factor 19, gene PRPF19, UniProt Q9UMS4, EC 2.3.2.27
  S-ubiquitinyl-[E2 ubiquitin-conjugating enzyme]-L-cysteine + [acceptor protein]-L-lysine = [E2 ubiquitin-conjugating enzyme]-L-cysteine + N(6)-ubiquitinyl-[acceptor protein]-L-lysine. PMID:11435423
  Location: Nucleus. Nucleus, nucleoplasm. Cytoplasm, cytoskeleton, spindle. Cytoplasm. Lipid droplet
  Evidence for the pathway: experimental (PMID:11435423)
Member: Ras-related protein Rab-40A, gene RAB40A, UniProt Q8WXH6, EC 3.6.5.2
  GTP + H2O => GDP + phosphate + H(+) [RHEA:19669]
  Cofactors: Mg(2+)
  Regulation: Regulated by guanine nucleotide exchange factors (GEFs) which promote the exchange of bound GDP for free GTP. Regulated by GTPase activating proteins (GAPs) which increase the GTP hydrolysis activity. Inhibited by GDP dissociation inhibitors (GDIs).
  Location: Cell membrane; Lipid-anchor; Cytoplasmic side
Member: Ras-related protein Rab-40A-like, gene RAB40AL, UniProt P0C0E4, EC 3.6.5.2
  GTP + H2O => GDP + phosphate + H(+) [RHEA:19669]
  Cofactors: Mg(2+)
  Regulation: Regulated by guanine nucleotide exchange factors (GEFs) which promote the exchange of bound GDP for free GTP. Regulated by GTPase activating proteins (GAPs) which increase the GTP hydrolysis activity. Inhibited by GDP dissociation inhibitors (GDIs).
  Location: Membrane; Lipid-anchor; Cytoplasmic side. Cytoplasm. Mitochondrion
Member: Ras-related protein Rab-40B, gene RAB40B, UniProt Q12829, EC 3.6.5.2
  GTP + H2O => GDP + phosphate + H(+) [RHEA:19669]
  Cofactors: Mg(2+)
  Regulation: Regulated by guanine nucleotide exchange factors (GEFs) which promote the exchange of bound GDP for free GTP. Regulated by GTPase activating proteins (GAPs) which increase the GTP hydrolysis activity. Inhibited by GDP dissociation inhibitors (GDIs).
  Location: Cell membrane; Lipid-anchor; Cytoplasmic side. Cytoplasm, cytosol. Cell projection, lamellipodium membrane. Cell projection, ruffle
Member: Ras-related protein Rab-40C, gene RAB40C, UniProt Q96S21, EC 3.6.5.2
  GTP + H2O => GDP + phosphate + H(+) [RHEA:19669] PMID:29156729
  Cofactors: Mg(2+)
  Regulation: Regulated by guanine nucleotide exchange factors (GEFs) which promote the exchange of bound GDP for free GTP (Probable). Regulated by GTPase activating proteins (GAPs) including DAB2IP, which increase the GTP hydrolysis activity (PubMed:29156729). Inhibited by GDP dissociation inhibitors (GDIs) (Probable).
  Location: Cell membrane; Lipid-anchor; Cytoplasmic side. Cytoplasm, cytosol. Golgi apparatus membrane
  Function: RAB40C small GTPase acts as substrate-recognition component of the ECS(RAB40C) E3 ubiquitin ligase complex which mediates the ubiquitination and subsequent proteasomal degradation of target proteins (PubMed:15601820, PubMed:35512830). The Rab40 subfamily belongs to the Rab family that are key regulators of intracellular membrane trafficking, from the formation of transport vesicles to their fusion with membranes. Rabs cycle between an inactive GDP-bound form and an active GTP-bound form that is able to recruit to membranes different sets of downstream effectors directly responsible for vesicle formation, movement, tethering and fusion (PubMed:29156729). As part of the ECS(RAB40C) complex, mediates ANKRD28 ubiquitination and degradation, thereby inhibiting protein phosphatase 6 (PP6) complex activity and focal adhesion assembly during cell migration (PubMed:35512830). Also negatively regulate lipid droplets accumulation in a GTP-dependent manner (PubMed:29156729).
Member: E3 ubiquitin-protein ligase RAD18, gene RAD18, UniProt Q9NS91, EC 2.3.2.27
  S-ubiquitinyl-[E2 ubiquitin-conjugating enzyme]-L-cysteine + [acceptor protein]-L-lysine = [E2 ubiquitin-conjugating enzyme]-L-cysteine + N(6)-ubiquitinyl-[acceptor protein]-L-lysine.
  Location: Nucleus. Cytoplasm, cytoskeleton, microtubule organizing center, centrosome
Member: E3 ubiquitin-protein ligase RBBP6, gene RBBP6, UniProt Q7Z6E9, EC 2.3.2.27
  S-ubiquitinyl-[E2 ubiquitin-conjugating enzyme]-L-cysteine + [acceptor protein]-L-lysine = [E2 ubiquitin-conjugating enzyme]-L-cysteine + N(6)-ubiquitinyl-[acceptor protein]-L-lysine.
  Location: Nucleus, nucleolus. Chromosome. Cytoplasm, cytoskeleton, microtubule organizing center, centrosome
Member: RanBP-type and C3HC4-type zinc finger-containing protein 1, gene RBCK1, UniProt Q9BYM8, EC 2.3.2.31, 2.3.2.-
  [E2 ubiquitin-conjugating enzyme]-S-ubiquitinyl-L-cysteine + [acceptor protein]-L-lysine = [E2 ubiquitin-conjugating enzyme]-L-cysteine + [acceptor protein]-N(6)-ubiquitinyl-L-lysine. PMID:12629548, PMID:31209050, PMID:32393887, PMID:37831767
  Regulation: E3 ubiquitin ligase activity is activated by linear ('Met-1'-linked) and 'Lys-63'-linked polyubiquitin chains.
  Location: Cytoplasm
  Evidence for the pathway: experimental (PMID:12629548, PMID:28481331, PMID:31209050, PMID:32393887)
Member: E3 ubiquitin-protein ligase RBX1, gene RBX1, UniProt P62877, EC 2.3.2.27, 2.3.2.32
  S-ubiquitinyl-[E2 ubiquitin-conjugating enzyme]-L-cysteine + [acceptor protein]-L-lysine = [E2 ubiquitin-conjugating enzyme]-L-cysteine + N(6)-ubiquitinyl-[acceptor protein]-L-lysine. PMID:11027288, PMID:38326650
  S-[NEDD8-protein]-yl-[E2 NEDD8-conjugating enzyme]-L-cysteine + [cullin]-L-lysine = [E2 NEDD8-conjugating enzyme]-L-cysteine + N(6)-[NEDD8-protein]-yl-[cullin]-L-lysine. PMID:11027288
  Location: Cytoplasm. Nucleus
  Evidence for the pathway: experimental (PMID:10230407, PMID:11027288, PMID:22748924, PMID:37844242, PMID:38326650, PMID:38605244, PMID:39504960, PMID:39667934, PMID:41577659)
Member: Roquin-1, gene RC3H1, UniProt Q5TC82, EC 2.3.2.27
  S-ubiquitinyl-[E2 ubiquitin-conjugating enzyme]-L-cysteine + [acceptor protein]-L-lysine = [E2 ubiquitin-conjugating enzyme]-L-cysteine + N(6)-ubiquitinyl-[acceptor protein]-L-lysine. PMID:26489670
  Location: Cytoplasm, P-body. Cytoplasmic granule
  Evidence for the pathway: experimental (PMID:26489670)
Member: Roquin-2, gene RC3H2, UniProt Q9HBD1, EC 2.3.2.27
  S-ubiquitinyl-[E2 ubiquitin-conjugating enzyme]-L-cysteine + [acceptor protein]-L-lysine = [E2 ubiquitin-conjugating enzyme]-L-cysteine + N(6)-ubiquitinyl-[acceptor protein]-L-lysine. PMID:26489670, PMID:24448648
  Regulation: Binding to dsRNA, but not CDE RNA, crosstalks with the E3 ubiquitin ligase activity and may inhibit ubiquitination.
  Location: Cytoplasm, P-body
  Function: Post-transcriptional repressor of mRNAs containing a conserved stem loop motif, called constitutive decay element (CDE), which is often located in the 3'-UTR, as in HMGXB3, ICOS, IER3, NFKBID, NFKBIZ, PPP1R10, TNF and in many more mRNAs. Binds to CDE and promotes mRNA deadenylation and degradation. This process does not involve miRNAs. In follicular helper T (Tfh) cells, represses of ICOS and TNFRSF4 expression, thus preventing spontaneous Tfh cell differentiation, germinal center B-cell differentiation in the absence of immunization and autoimmunity. In resting or LPS-stimulated macrophages, controls inflammation by suppressing TNF expression. Also recognizes CDE in its own mRNA and in that of paralogous RC3H1, possibly leading to feedback loop regulation (By similarity). miRNA-binding protein that regulates microRNA homeostasis. Enhances DICER-mediated processing of pre-MIR146a but reduces mature MIR146a levels through an increase of 3' end uridylation. Both inhibits ICOS mRNA expression and they may act together to exert the suppression (PubMed:25697406). Acts as a ubiquitin E3 ligase. Pairs with E2 enzymes UBE2B, UBE2D2, UBE2E2, UBE2E3, UBE2G2, UBE2K and UBE2Q2 and produces polyubiquitin chains (PubMed:26489670). Shows the strongest activity when paired with UBE2N:UBE2V1 or UBE2N:UBE2V2 E2 complexes and generate both short and long polyubiquitin chains (PubMed:26489670). Involved in the ubiquitination of MAP3K5 (PubMed:24448648, PubMed:26489670, PubMed:29186683). Able to interact with double-stranded RNA (dsRNA) (PubMed:26489670).
  Evidence for the pathway: experimental (PMID:24448648, PMID:26489670)
Member: RING finger and CHY zinc finger domain-containing protein 1, gene RCHY1, UniProt Q96PM5, EC 2.3.2.27
  S-ubiquitinyl-[E2 ubiquitin-conjugating enzyme]-L-cysteine + [acceptor protein]-L-lysine = [E2 ubiquitin-conjugating enzyme]-L-cysteine + N(6)-ubiquitinyl-[acceptor protein]-L-lysine. PMID:19043414, PMID:19483087, PMID:33909987
  Location: Nucleus. Nucleus speckle. Cytoplasm
  Function: E3 ubiquitin-protein ligase that mediates ubiquitination of target proteins, including p53/TP53, TP73, HDAC1 and CDKN1B (PubMed:16914734, PubMed:17721809, PubMed:18006823, PubMed:19043414, PubMed:19483087, PubMed:21994467). Mediates ubiquitination and degradation of p53/TP53; preferentially acts on tetrameric p53/TP53 (PubMed:19043414, PubMed:19483087). Catalyzes monoubiquitinates the translesion DNA polymerase POLH (PubMed:21791603). Involved in the ribosome-associated quality control (RQC) pathway, which mediates the extraction of incompletely synthesized nascent chains from stalled ribosomes: RCHY1 acts downstream of NEMF and recognizes CAT tails associated with stalled nascent chains, leading to their ubiquitination and degradation (PubMed:33909987).
  Function: [Isoform 4]: Has no E3 ubiquitin-protein ligase activity.
  Evidence for the pathway: experimental (PMID:16914734, PMID:17721809, PMID:18006823, PMID:19043414, PMID:19483087, PMID:21994467, PMID:33909987)
Member: E3 ubiquitin-protein ligase rififylin, gene RFFL, UniProt Q8WZ73, EC 2.3.2.27
  S-ubiquitinyl-[E2 ubiquitin-conjugating enzyme]-L-cysteine + [acceptor protein]-L-lysine = [E2 ubiquitin-conjugating enzyme]-L-cysteine + N(6)-ubiquitinyl-[acceptor protein]-L-lysine. PMID:15069192
  Location: Cytoplasm, cytosol. Cell membrane; Peripheral membrane protein. Recycling endosome membrane; Peripheral membrane protein
  Evidence for the pathway: experimental (PMID:15069192)
Member: E3 ubiquitin-protein ligase RFWD3, gene RFWD3, UniProt Q6PCD5, EC 2.3.2.27
  S-ubiquitinyl-[E2 ubiquitin-conjugating enzyme]-L-cysteine + [acceptor protein]-L-lysine = [E2 ubiquitin-conjugating enzyme]-L-cysteine + N(6)-ubiquitinyl-[acceptor protein]-L-lysine. PMID:26474068, PMID:28575657, PMID:28575658
  Location: Nucleus. Nucleus, PML body. Cytoplasm
  Function: E3 ubiquitin-protein ligase required for the repair of DNA interstrand cross-links (ICL) in response to DNA damage (PubMed:21504906, PubMed:21558276, PubMed:26474068, PubMed:28575657, PubMed:28575658, PubMed:33321094). Plays a key role in RPA-mediated DNA damage signaling and repair (PubMed:21504906, PubMed:21558276, PubMed:26474068, PubMed:28575657, PubMed:28575658, PubMed:28691929). Acts by mediating ubiquitination of the RPA complex (RPA1, RPA2 and RPA3 subunits) and RAD51 at stalled replication forks, leading to remove them from DNA damage sites and promote homologous recombination (PubMed:26474068, PubMed:28575657, PubMed:28575658). Also mediates the ubiquitination of p53/TP53 in the late response to DNA damage, and acts as a positive regulator of p53/TP53 stability, thereby regulating the G1/S DNA damage checkpoint (PubMed:20173098). May act by catalyzing the formation of short polyubiquitin chains on p53/TP53 that are not targeted to the proteasome (PubMed:20173098). In response to ionizing radiation, interacts with MDM2 and enhances p53/TP53 ubiquitination, possibly by restricting MDM2 from extending polyubiquitin chains on ubiquitinated p53/TP53 (PubMed:20173098). Required to translesion DNA synthesis across DNA-protein cross-link adducts by catalyzing ubiquitination of proteins on single-stranded DNA (ssDNA) (PubMed:33321094).
  Evidence for the pathway: experimental (PMID:26474068, PMID:28575657, PMID:28575658)
Member: E3 ubiquitin-protein ligase RING1, gene RING1, UniProt Q06587, EC 2.3.2.27
  S-ubiquitinyl-[E2 ubiquitin-conjugating enzyme]-L-cysteine + [acceptor protein]-L-lysine = [E2 ubiquitin-conjugating enzyme]-L-cysteine + N(6)-ubiquitinyl-[acceptor protein]-L-lysine.
  Location: Nucleus. Nucleus speckle
  Function: Constitutes one of the E3 ubiquitin-protein ligases that mediate monoubiquitination of 'Lys-119' of histone H2A, thereby playing a central role in histone code and gene regulation. H2A 'Lys-119' ubiquitination gives a specific tag for epigenetic transcriptional repression and participates in X chromosome inactivation of female mammals. Essential component of a Polycomb group (PcG) multiprotein PRC1-like complex, a complex class required to maintain the transcriptionally repressive state of many genes, including Hox genes, throughout development. PcG PRC1 complex acts via chromatin remodeling and modification of histones, rendering chromatin heritably changed in its expressibility. Compared to RNF2/RING2, it does not have the main E3 ubiquitin ligase activity on histone H2A, and it may rather act as a modulator of RNF2/RING2 activity.
Member: E3 ubiquitin-protein ligase RLIM, gene RLIM, UniProt Q9NVW2, EC 2.3.2.27
  S-ubiquitinyl-[E2 ubiquitin-conjugating enzyme]-L-cysteine + [acceptor protein]-L-lysine = [E2 ubiquitin-conjugating enzyme]-L-cysteine + N(6)-ubiquitinyl-[acceptor protein]-L-lysine. PMID:29742418, PMID:33953269
  Location: Nucleus
  Function: E3 ubiquitin-protein ligase that acts as a negative coregulator for LIM homeodomain transcription factors by mediating the ubiquitination and subsequent degradation of LIM cofactors LDB1 and LDB2 and by mediating the recruitment the SIN3a/histone deacetylase corepressor complex (PubMed:29742418, PubMed:33953269). Ubiquitination and degradation of LIM cofactors LDB1 and LDB2 allows DNA-bound LIM homeodomain transcription factors to interact with other protein partners such as RLIM. Plays a role in telomere length-mediated growth suppression by mediating the ubiquitination and degradation of TERF1. By targeting ZFP42/REX1 for degradation, acts as an activator of random inactivation of X chromosome in the embryo, a stochastic process in which one X chromosome is inactivated to minimize sex-related dosage differences of X-encoded genes in somatic cells of female placental mammals. E3 ubiquitin-protein ligase is required for proper regulation of neural cell differentiation from embryonic stem cells (By similarity).
Member: E3 ubiquitin-protein ligase RNF10, gene RNF10, UniProt Q8N5U6, EC 2.3.2.27
  S-ubiquitinyl-[E2 ubiquitin-conjugating enzyme]-L-cysteine + [acceptor protein]-L-lysine = [E2 ubiquitin-conjugating enzyme]-L-cysteine + N(6)-ubiquitinyl-[acceptor protein]-L-lysine. PMID:34348161, PMID:34469731, PMID:39609413
  Location: Cytoplasm. Nucleus
  Evidence for the pathway: experimental (PMID:34348161, PMID:34469731, PMID:39609413, PMID:39947182, PMID:39947183, PMID:40022732)
Member: E3 ubiquitin-protein ligase RNF103, gene RNF103, UniProt O00237, EC 2.3.2.27
  S-ubiquitinyl-[E2 ubiquitin-conjugating enzyme]-L-cysteine + [acceptor protein]-L-lysine = [E2 ubiquitin-conjugating enzyme]-L-cysteine + N(6)-ubiquitinyl-[acceptor protein]-L-lysine.
  Location: Endoplasmic reticulum membrane; Multi-pass membrane protein
  Function: Acts as an E2-dependent E3 ubiquitin-protein ligase, probably involved in the ER-associated protein degradation pathway.
Member: E3 ubiquitin-protein ligase Arkadia, gene RNF111, UniProt Q6ZNA4, EC 2.3.2.27
  S-ubiquitinyl-[E2 ubiquitin-conjugating enzyme]-L-cysteine + [acceptor protein]-L-lysine = [E2 ubiquitin-conjugating enzyme]-L-cysteine + N(6)-ubiquitinyl-[acceptor protein]-L-lysine. PMID:23751493
  Regulation: Binds free ubiquitin non-covalently via its RING-type zinc finger. Ubiquitin-binding leads to enhance the E3 ubiquitin-protein ligase activity by stabilizing the ubiquitin-conjugating enzyme E2 (donor ubiquitin) in the 'closed' conformation and activating ubiquitin transfer.
  Location: Nucleus. Cytoplasm. Nucleus, PML body
  Evidence for the pathway: experimental (PMID:14657019, PMID:16601693, PMID:17591695, PMID:22411132, PMID:23751493, PMID:26656854)
Member: RING finger protein 112, gene RNF112, UniProt Q9ULX5, EC 2.3.2.27
  S-ubiquitinyl-[E2 ubiquitin-conjugating enzyme]-L-cysteine + [acceptor protein]-L-lysine = [E2 ubiquitin-conjugating enzyme]-L-cysteine + N(6)-ubiquitinyl-[acceptor protein]-L-lysine.
  Location: Membrane; Multi-pass membrane protein. Membrane; Peripheral membrane protein. Cytoplasm. Nucleus. Nucleus, nuclear body. Nucleus, nucleoplasm. Endosome. Cytoplasmic vesicle, secretory vesicle, synaptic vesicle. Postsynaptic density. Perikaryon. Cell projection, neuron projection
  Function: E3 ubiquitin-protein ligase that plays an important role in neuronal differentiation, including neurogenesis and gliogenesis, during brain development. During embryonic development initiates neuronal differentiation by inducing cell cycle arrest at the G0/G1 phase through up-regulation of cell-cycle regulatory proteins (PubMed:28684796). Plays a role not only in the fetal period during the development of the nervous system, but also in the adult brain, where it is involved in the maintenance of neural functions and protection of the nervous tissue cells from oxidative stress-induced damage. Exhibits GTPase and E3 ubiquitin-protein ligase activities. Regulates dendritic spine density and synaptic neurotransmission; its ability to hydrolyze GTP is involved in the maintenance of dendritic spine density (By similarity).
  Evidence for the pathway: curator inference
Member: E3 ubiquitin-protein ligase RNF113A, gene RNF113A, UniProt O15541, EC 2.3.2.27
  S-ubiquitinyl-[E2 ubiquitin-conjugating enzyme]-L-cysteine + [acceptor protein]-L-lysine = [E2 ubiquitin-conjugating enzyme]-L-cysteine + N(6)-ubiquitinyl-[acceptor protein]-L-lysine. PMID:28978524, PMID:29144457
  Location: Nucleus. Nucleus speckle
  Function: Required for pre-mRNA splicing as component of the spliceosome (PubMed:29360106, PubMed:29361316). As a component of the minor spliceosome, involved in the splicing of U12-type introns in pre-mRNAs (Probable). E3 ubiquitin-protein ligase that catalyzes the transfer of ubiquitin onto target proteins (PubMed:28978524, PubMed:29144457). Catalyzes polyubiquitination of SNRNP200/BRR2 with non-canonical 'Lys-63'-linked polyubiquitin chains (PubMed:29144457). Plays a role in DNA repair via its role in the synthesis of 'Lys-63'-linked polyubiquitin chains that recruit ALKBH3 and the ASCC complex to sites of DNA damage by alkylating agents (PubMed:29144457). Ubiquitinates CXCR4, leading to its degradation, and thereby contributes to the termination of CXCR4 signaling (PubMed:28978524).
  Evidence for the pathway: experimental (PMID:28978524, PMID:29144457)
Member: E3 ubiquitin-protein ligase RNF114, gene RNF114, UniProt Q9Y508, EC 2.3.2.27
  S-ubiquitinyl-[E2 ubiquitin-conjugating enzyme]-L-cysteine + [acceptor protein]-L-lysine = [E2 ubiquitin-conjugating enzyme]-L-cysteine + N(6)-ubiquitinyl-[acceptor protein]-L-lysine. PMID:23645206
  Location: Cytoplasm. Nucleus
  Evidence for the pathway: experimental (PMID:23645206)
Member: E3 ubiquitin-protein ligase RNF115, gene RNF115, UniProt Q9Y4L5, EC 2.3.2.27
  S-ubiquitinyl-[E2 ubiquitin-conjugating enzyme]-L-cysteine + [acceptor protein]-L-lysine = [E2 ubiquitin-conjugating enzyme]-L-cysteine + N(6)-ubiquitinyl-[acceptor protein]-L-lysine. PMID:18819927
  Location: Cytoplasm. Nucleus. Endoplasmic reticulum. Golgi apparatus
  Evidence for the pathway: experimental (PMID:18819927)
Member: E3 ubiquitin ligase RNF121, gene RNF121, UniProt Q9H920, EC 2.3.2.27
  S-ubiquitinyl-[E2 ubiquitin-conjugating enzyme]-L-cysteine + [acceptor protein]-L-lysine = [E2 ubiquitin-conjugating enzyme]-L-cysteine + N(6)-ubiquitinyl-[acceptor protein]-L-lysine.
  Location: Endoplasmic reticulum membrane; Multi-pass membrane protein
  Evidence for the pathway: by similarity
Member: E3 ubiquitin-protein ligase RNF123, gene RNF123, UniProt Q5XPI4, EC 2.3.2.27
  S-ubiquitinyl-[E2 ubiquitin-conjugating enzyme]-L-cysteine + [acceptor protein]-L-lysine = [E2 ubiquitin-conjugating enzyme]-L-cysteine + N(6)-ubiquitinyl-[acceptor protein]-L-lysine. PMID:15531880, PMID:16227581, PMID:25860612
  Location: Cytoplasm
  Evidence for the pathway: experimental (PMID:15531880, PMID:16227581, PMID:25860612, PMID:33168738, PMID:34873064)
Member: E3 ubiquitin-protein ligase RNF125, gene RNF125, UniProt Q96EQ8, EC 2.3.2.27
  S-ubiquitinyl-[E2 ubiquitin-conjugating enzyme]-L-cysteine + [acceptor protein]-L-lysine = [E2 ubiquitin-conjugating enzyme]-L-cysteine + N(6)-ubiquitinyl-[acceptor protein]-L-lysine. PMID:15843525, PMID:17460044, PMID:17643463, PMID:25591766, PMID:26027934, PMID:26471729, PMID:27411375
  Location: Golgi apparatus membrane; Lipid-anchor
  Evidence for the pathway: experimental (PMID:15843525, PMID:17460044, PMID:17643463, PMID:25591766, PMID:26027934, PMID:26471729, PMID:27411375)
Member: E3 ubiquitin-protein ligase RNF126, gene RNF126, UniProt Q9BV68, EC 2.3.2.27
  S-ubiquitinyl-[E2 ubiquitin-conjugating enzyme]-L-cysteine + [acceptor protein]-L-lysine = [E2 ubiquitin-conjugating enzyme]-L-cysteine + N(6)-ubiquitinyl-[acceptor protein]-L-lysine. PMID:23026136, PMID:24981174, PMID:36563124
  Location: Cytoplasm. Nucleus
  Function: E3 ubiquitin-protein ligase that mediates ubiquitination oF target proteins (PubMed:23277564, PubMed:24275455, PubMed:24981174, PubMed:36563124). Depending on the associated E2 ligase, mediates 'Lys-27'-, 'Lys-29'-, 'Lys-48'- and/or 'Lys-63'-linked polyubiquitination of substrates (PubMed:36563124). Part of a BAG6-dependent quality control process ensuring that proteins of the secretory pathway that are mislocalized to the cytosol are degraded by the proteasome. Probably acts by providing the ubiquitin ligase activity associated with the BAG6 complex and be responsible for ubiquitination of the hydrophobic mislocalized proteins and their targeting to the proteasome (PubMed:24981174, PubMed:29042515). May also play a role in the endosomal recycling of IGF2R, the cation-independent mannose-6-phosphate receptor (PubMed:24275455). May play a role in the endosomal sorting and degradation of several membrane receptors including EGFR, FLT3, MET and CXCR4, by mediating their ubiquitination (PubMed:23418353). By ubiquitinating CDKN1A/p21 and targeting it for degradation, may also promote cell proliferation (PubMed:23026136). May monoubiquitinate AICDA (PubMed:23277564). Acts as a regulator of DNA repair by mediating 'Lys-27'- and 'Lys-29'-linked polyubiquitination of MRE11, thereby promoting the exonuclease activity of MRE11 (PubMed:36563124).
  Evidence for the pathway: experimental (PMID:23026136, PMID:24981174, PMID:36563124)
Member: E3 ubiquitin-protein ligase RNF128, gene RNF128, UniProt Q8TEB7, EC 2.3.2.27
  S-ubiquitinyl-[E2 ubiquitin-conjugating enzyme]-L-cysteine + [acceptor protein]-L-lysine = [E2 ubiquitin-conjugating enzyme]-L-cysteine + N(6)-ubiquitinyl-[acceptor protein]-L-lysine. PMID:12705856
  Location: Cytoplasm. Endomembrane system; Single-pass membrane protein. Cytoplasm, cytoskeleton. Cytoplasm, perinuclear region
  Function: E3 ubiquitin-protein ligase that catalyzes 'Lys-27', 'Lys-48'- or 'Lys-63'-linked polyubiquitin chains formation and plays a role in different biological processes such as modulation of immune response, cytoskeletal dynamics or protein homeostasis. Inhibits IL2 and IL4 transcription, thereby playing an important role in the induction of the anergic phenotype, a long-term stable state of T-lymphocyte unresponsiveness to antigenic stimulation associated with the blockade of interleukin production (PubMed:12705856). Ubiquitinates ARPC5 with 'Lys-48' linkages and COR1A with 'Lys-63' linkages leading to their degradation, down-regulation of these cytoskeletal components results in impaired lamellipodium formation and reduced accumulation of F-actin at the immunological synapse (PubMed:22016387). Functions in the patterning of the dorsal ectoderm; sensitizes ectoderm to respond to neural-inducing signals. Plays a positive role in innate immune response by promoting 'Lys-63'-linked ubiquitination of TBK1 after RNA- or DNA-virus infection (PubMed:27776110). Regulates alveolar macrophage activation and neutrophil infiltration by interacting with TLR4, targeting it for degradation, and inhibiting NF-kappa-B activation, hence decreasing pro-inflammatory cytokines (PubMed:37344492). Negatively regulates the IL-3/STAT5 signaling pathway by facilitating 'Lys-27'-linked polyubiquitination of IL3RA leading to its degradation via lysosomal pathway (PubMed:38702781). Directly regulates the N-glycosylation process in the endoplasmic reticulum by targeting the glycosyl-transferase RPN1 for ubiquitination and degradation (PubMed:39567208). Other substrates targeted for degradation by RNF128 include transmembrane proteins CD40L, CD83 or the tetraspanin CD151 (PubMed:18713730, PubMed:19542455).
Member: E3 ubiquitin-protein ligase RNF13, gene RNF13, UniProt O43567, EC 2.3.2.27
  S-ubiquitinyl-[E2 ubiquitin-conjugating enzyme]-L-cysteine + [acceptor protein]-L-lysine = [E2 ubiquitin-conjugating enzyme]-L-cysteine + N(6)-ubiquitinyl-[acceptor protein]-L-lysine. PMID:18794910, PMID:24387786
  Location: Endoplasmic reticulum membrane; Single-pass type I membrane protein. Late endosome membrane; Single-pass type I membrane protein. Lysosome membrane; Single-pass type I membrane protein. Nucleus inner membrane; Single-pass type I membrane protein
  Function: E3 ubiquitin-protein ligase that regulates cell proliferation (PubMed:18794910, PubMed:23378536, PubMed:30595371). Involved in apoptosis regulation (PubMed:23378536, PubMed:30595371). Mediates ER stress-induced activation of JNK signaling pathway and apoptosis by promoting ERN1 activation and splicing of XBP1 mRNA (PubMed:23378536, PubMed:30595371). Also involved in protein trafficking and localization (PubMed:24387786).
  Evidence for the pathway: experimental (PMID:18794910, PMID:24387786)
Member: E3 ubiquitin-protein ligase RNF130, gene RNF130, UniProt Q86XS8, EC 2.3.2.27
  S-ubiquitinyl-[E2 ubiquitin-conjugating enzyme]-L-cysteine + [acceptor protein]-L-lysine = [E2 ubiquitin-conjugating enzyme]-L-cysteine + N(6)-ubiquitinyl-[acceptor protein]-L-lysine. PMID:16549277
  Location: Membrane; Single-pass type I membrane protein. Cytoplasm
  Evidence for the pathway: experimental (PMID:16549277)
Member: E3 ubiquitin-protein ligase RNF133, gene RNF133, UniProt Q8WVZ7, EC 2.3.2.27
  S-ubiquitinyl-[E2 ubiquitin-conjugating enzyme]-L-cysteine + [acceptor protein]-L-lysine = [E2 ubiquitin-conjugating enzyme]-L-cysteine + N(6)-ubiquitinyl-[acceptor protein]-L-lysine.
  Location: Endoplasmic reticulum membrane; Single-pass membrane protein
  Evidence for the pathway: by similarity
Member: E3 ubiquitin-protein ligase RNF135, gene RNF135, UniProt Q8IUD6, EC 2.3.2.27
  S-ubiquitinyl-[E2 ubiquitin-conjugating enzyme]-L-cysteine + [acceptor protein]-L-lysine = [E2 ubiquitin-conjugating enzyme]-L-cysteine + N(6)-ubiquitinyl-[acceptor protein]-L-lysine. PMID:31006531
  Location: Cytoplasm. Cytoplasm, Stress granule
  Function: E2-dependent E3 ubiquitin-protein ligase that functions as a RIGI coreceptor in the sensing of viral RNAs in cell cytoplasm and the activation of the antiviral innate immune response (PubMed:19017631, PubMed:19484123, PubMed:21147464, PubMed:23950712, PubMed:28469175, PubMed:31006531). Together with the UBE2D3, UBE2N and UB2V1 E2 ligases, catalyzes the 'Lys-63'-linked polyubiquitination of RIGI oligomerized on viral RNAs, an essential step in the activation of the RIG-I signaling pathway (PubMed:19017631, PubMed:21147464, PubMed:28469175, PubMed:31006531). Through a ubiquitin-independent parallel mechanism, which consists in bridging RIGI filaments forming on longer viral RNAs, further activates the RIG-I signaling pathway (PubMed:31006531). This second mechanism that synergizes with the ubiquitin-dependent one would thereby allow an RNA length-dependent regulation of the RIG-I signaling pathway (Probable). Associated with the E2 ligase UBE2N, also constitutively synthesizes unanchored 'Lys-63'-linked polyubiquitin chains that may also activate the RIG-I signaling pathway (PubMed:28469175, PubMed:31006531).
  Evidence for the pathway: experimental (PMID:31006531)
Member: E3 ubiquitin-protein ligase RNF138, gene RNF138, UniProt Q8WVD3, EC 2.3.2.27
  S-ubiquitinyl-[E2 ubiquitin-conjugating enzyme]-L-cysteine + [acceptor protein]-L-lysine = [E2 ubiquitin-conjugating enzyme]-L-cysteine + N(6)-ubiquitinyl-[acceptor protein]-L-lysine.
  Location: Chromosome
  Evidence for the pathway: experimental (PMID:16714285, PMID:26502055, PMID:26502057)
Member: E3 ubiquitin-protein ligase RNF139, gene RNF139, UniProt Q8WU17, EC 2.3.2.27
  S-ubiquitinyl-[E2 ubiquitin-conjugating enzyme]-L-cysteine + [acceptor protein]-L-lysine = [E2 ubiquitin-conjugating enzyme]-L-cysteine + N(6)-ubiquitinyl-[acceptor protein]-L-lysine. PMID:17016439
  Location: Endoplasmic reticulum membrane; Multi-pass membrane protein
  Function: E3-ubiquitin ligase; acts as a negative regulator of cell proliferation through mechanisms involving G2/M arrest and cell death (PubMed:10500182, PubMed:12032852, PubMed:17016439). Required for MHC class I ubiquitination in cells expressing the cytomegalovirus protein US2 before dislocation from the endoplasmic reticulum (ER) (PubMed:19720873). Affects SREBP processing by hindering the SREBP-SCAP complex translocation from the ER to the Golgi, thereby reducing SREBF2 target gene expression (PubMed:19706601, PubMed:20068067). Involved in the sterol-accelerated degradation of HMGCR (PubMed:22143767, PubMed:23223569). This is achieved through binding of RNF139 to INSIG1 and/or INSIG2 at the ER membrane (PubMed:22143767). In addition, interaction of RNF139 with AUP1 facilitates interaction of RNF139 with ubiquitin-conjugating enzyme UBE2G2 and ubiquitin ligase AMFR, leading to ubiquitination of HMGCR (PubMed:23223569). The ubiquitinated HMGCR is then released from the ER into the cytosol for subsequent destruction (PubMed:22143767, PubMed:23223569). Required for INSIG1 ubiquitination (PubMed:20068067). May be required for EIF3 complex ubiquitination (PubMed:20068067).
  Evidence for the pathway: experimental (PMID:17016439, PMID:22143767)
Member: E3 ubiquitin-protein ligase RNF14, gene RNF14, UniProt Q9UBS8, EC 2.3.2.31
  [E2 ubiquitin-conjugating enzyme]-S-ubiquitinyl-L-cysteine + [acceptor protein]-L-lysine = [E2 ubiquitin-conjugating enzyme]-L-cysteine + [acceptor protein]-N(6)-ubiquitinyl-L-lysine. PMID:36638793, PMID:37651229, PMID:37951215, PMID:37951216
  Location: Cytoplasm. Nucleus
  Evidence for the pathway: experimental (PMID:36638793, PMID:37651229, PMID:37951215, PMID:37951216)

Pathway: protein ubiquitination (protein modification) in Homo sapiens (Human). (part 8 of 13)
